hypothetical protein (PA2481)

Organism: Pseudomonas aeruginosa PAO1
Location: Periplasmic
Specific function: electron carrier activity, heme binding

Gene Ontology:
Function: electron carrier activity; heme binding